Phosphates
Bos taurus, Comparative Toxicogenomics Database, MeSH D010710

Phosphates affects the expression of mRNA:
- ATP2B4, S100G (PMID 16490722)

Phosphates results in increased expression of mRNA:
- SPP1 (PMID 12621165)

Interactions in context:
- Phosphates inhibits the reaction [[PNP protein co-treated with Dithiothreitol co-treated with Inosine] results in increased reduction of arsenic acid] (PMID 12388830)
